EC 3.2.1.99: arabinan endo-1,5-alpha-L-arabinanase (BRENDA) (part 1 of 4)
Reaction: endohydrolysis of (1->5)-alpha-arabinofuranosidic linkages in (1->5)-arabinans
Class: Hydrolases > Glycosylases > Glycosidases, i.e. enzymes that hydrolyse O- and S-glycosyl compounds
Synonyms: 1,5-alpha-arabinanase A, ABN, ABN A, ABN-TS, Abn1, Abn2, ABNA, abnA1, abnA2, ABNase, Abnc, AbnS1, AbnZ1, alpha-1,5-L-endo-arabinanase, alpha-L-arabinohydrolase, ARA, ARA1, araban 5-alpha-L-arabinohydrolase, arabinanase A, arabinase, endo-1,5-alpha-L-, Arb43A, Arb43B, arbA, CEDAase, cold-adapted endo-arabinanase, endo-(1,5)-alpha-L-arabinanase, endo-(1->5)-alpha-L-arabinanase, endo-1,5-alpha-arabinanase, endo-1,5-alpha-L-arabinanase, endo-1,5-alpha-L-arabinase, endo-1,5-alpha-L-arabinase A, endo-1,5-arabinase, endo-ABA, endo-alpha-(1->5)-L-arabinanase, endo-alpha-1,5-arabanase, endo-alpha-1,5-L-arabinanase, endo-alpha-arabinanase, endo-ara, endo-arabanase, endo-arabinanase, endo-arabinase, endo-D-arabinase, endo-L-arabinanase, endoarabinanase, endoarabinase, GH43 arabinanase, More, PPase-C, protopectinase C, protopectinase-C
MetaCyc pathways: L-arabinan degradation

Voragen, A.G.J.; Geerst, F.; Pilnik, W. Hemi-cellulases in enzymic fruit processing (1982), Util. Enzymes Technol. Aliment. , Symp. Int. (Dupuy, P. , ed. ), Tech. Doc. Lavoisier Paris, , 497-502.
Organisms: Bacillus subtilis, Bacillus subtilis F-11
Protein: F-11 [Bacillus subtilis, Bacillus subtilis F-11]
Substrates and products: 1,5-alpha-L-arabinan + H2O -> alpha-L-arabinopyranosyl-(1-5)-O-alpha-L-arabinopyranose + L-arabinose [Bacillus subtilis, Bacillus subtilis F-11]; cell wall polysaccharide + H2O -> L-arabinan [Bacillus subtilis]; cell wall polysaccharide + H2O -> arabinose + galactose + rhamnose + fucose (F-11, apple; product: F-11, 34.3% arabinose + 10% galactose + 2.6% rhamnose/fucose) [Bacillus subtilis]; L-arabinan + H2O -> L-arabino-oligosaccharides (sugar-beet arabinan in commercial apple juice concentrate) [Bacillus subtilis, Bacillus subtilis F-11]; L-arabinan + H2O -> L-arabino-oligosaccharides (beet arabinan) [Bacillus subtilis, Bacillus subtilis F-11]; F-11, inactive on potato galactan [Bacillus subtilis, Bacillus subtilis F-11]
Specific activity: 46.5 µmol/min/mg (F-11) [Bacillus subtilis]
pH optimum: 6 (F-11) [Bacillus subtilis]
Purification: F-11 [Bacillus subtilis]
Application: nutrition (role in juice clarification) [Bacillus subtilis]

Rombouts, F.M.; Voragen, A.G.J.; Searle-van Leeuwen, M.F.; Geraeds, C.C.J.M.; Schols, H.A.; Pilnik, W. The arabinanases of Aspergillus niger - purification and characterization of two alpha-L-arabinofuranosidases and an endo-1,5-alpha-L-arabinanase (1988), Carbohydr. Polym., 9, 25-47.
Organisms: Aspergillus niger
Substrates and products: 1,5-alpha-L-arabinan + H2O -> alpha-L-arabinopyranosyl-(1-5)-O-alpha-L-arabinopyranose + alpha-L-Ara-(1-5)-O-alpha-L-Ara-(1-5)-O-alpha-L-Ara (best substrate, endo mechanism; product: major final end-products, upon exhaustive degradation of substrate some monomers, L-arabinose, are produced); alpha-L-Ara-(1-5)-O-alpha-L-Ara-(1-5)-O-alpha-L-Ara + H2O -> alpha-L-arabinofuranose + alpha-L-arabinofuranosyl-(1-5)-O-alpha-L-arabinofuranose (poor substrate); alpha-L-Ara-(1-5)-O-alpha-L-Ara-(1-5)-O-alpha-L-Ara-(1-5)-O-alpha-L-Ara + H2O -> alpha-L-arabinofuranose + alpha-L-arabinofuranosyl-(1-5)-O-alpha-L-arabinofuranose (poor substrate); alpha-L-Ara-(1-5)-O-alpha-L-Ara-(1-5)-O-alpha-L-Ara-(1-5)-O-alpha-L-Ara-(1-5)-O-alpha-L-Ara + H2O -> alpha-L-arabinofuranose + alpha-L-arabinofuranosyl-(1-5)-O-alpha-L-arabinofuranose; galactan + H2O -> ? (potato galactan: poor substrate, citrus galactan: very poor substrate); L-arabinan + H2O -> L-arabino-oligosaccharides (beet and apple juice ultrafiltration retentate, UFR, arabinan; product: end-product: L-arabinose disaccharide + L-arabinose trisaccharide, upon exhaustive degradation of substrate some monomers, L-arabinose, are produced); substrate specificity, overview; inactive towards synthetic arabinosides, p-nitrophenyl-alpha-L-arabinoside, arabinose disaccharide, arabinogalactan, stractan and xylan from oat spelts
KM: 4.2 mM for 1,5-alpha-L-arabinan; 9.3 mM for L-arabinan (apple juice ultrafiltration retentate, UFR, arabinan, linearised); 26 mM for L-arabinan (apple juice ultrafiltration retentate, UFR, arabinan)
Specific activity: 0.36 µmol/min/mg (apple juice ultrafiltration retentate, UFR, arabinan); 1.2 µmol/min/mg (best substrate: 1,5-alpha-L-arabinan)
Post-translational modification: glycoprotein
Molecular weight: 35000 Da (SDS-PAGE)
pH optimum: 5
Temperature optimum: 50 °C
Thermal stability: 50 °C (up to, full retention of activity, sharp drop in activity beyond 50°C)
Storage: -20°C, 10 mM sodium acetate or piperazine buffer, pH 5.0 dispensed in small tubes

Kaji, A. L-Arabinosidases (1984), Adv. Carbohydr. Chem. Biochem., 42, 383-394.
Organisms: Bacillus subtilis, Bacillus subtilis F-11, Clostridium felsineum var. sikokianum
Protein: IFO 3022; F-11 [Bacillus subtilis]; F-11 [Bacillus subtilis F-11]
Substrates and products: 1,5-alpha-L-arabinan + H2O -> alpha-L-arabinopyranosyl-(1-5)-O-alpha-L-arabinopyranose + L-arabinose (F-11 and IFO 3022: best substrate, endo mechanism; product: end-product) [Bacillus subtilis, Bacillus subtilis F-11]; 1,5-alpha-L-arabinan + H2O -> L-arabinose + alpha-L-arabinopyranosyl-(1-5)-O-alpha-L-arabinopyranose + alpha-L-Ara-(1-5)-O-alpha-L-Ara-(1-5)-O-alpha-L-Ara + alpha-L-Ara-(1-5)-O-alpha-L-Ara-(1-5)-O-alpha-L-Ara-(1-5)-O-alpha-L-Ara + alpha-L-Ara-(1-5)-O-alpha-L-Ara-(1-5)-O-alpha-L-Ara-(1-5)-O-alpha-L-Ara-(1-5)-O-alpha-L-Ara (F-11 and IFO 3022: best substrate, endo mechanism) [Bacillus subtilis, Bacillus subtilis F-11]; cell wall polysaccharide + H2O -> L-arabinan (F-11, sycamore) [Bacillus subtilis]; L-arabinan + H2O -> L-arabino-oligosaccharides (beet arabinan) [Bacillus subtilis, Bacillus subtilis F-11]; L-arabinan + H2O -> L-arabino-oligosaccharides (random hydrolysis of L-arabinan) [Bacillus subtilis, Clostridium felsineum var. sikokianum]; IFO 3022: potato disc macerating activity, able to loosen potato tissue [Bacillus subtilis, Bacillus subtilis F-11]; inactive towards phenyl and p-nitrophenyl alpha-L-arabinofuranoside, arabinoxylan, arabinogalactan, and gum arabic [Bacillus subtilis, Bacillus subtilis F-11]
Specific activity: 7.78 µmol/min/mg (IFO 3022) [Bacillus subtilis]
Molecular weight: 32000 Da (F-11, SDS-PAGE) [Bacillus subtilis]; 33000 Da (IFO 3022, SDS-PAGE) [Bacillus subtilis]
pH optimum: 6 (F-11) [Bacillus subtilis]; 6 (IFO 3022) [Bacillus subtilis]
Purification: F-11 [Bacillus subtilis]; IFO 3022 [Bacillus subtilis]

Kaji, A.; Saheki, T. endo-Arabinanase from Bacillus subtilis F-11 (1975), Biochim. Biophys. Acta, 410, 354-360.
Organisms: Bacillus subtilis, Bacillus subtilis F-11
Protein: F-11 [Bacillus subtilis, Bacillus subtilis F-11]
Natural substrates and products: 1,5-alpha-L-arabinan + H2O -> ? [Bacillus subtilis]
Substrates and products: 1,5-alpha-L-arabinan + H2O -> alpha-L-arabinopyranosyl-(1-5)-O-alpha-L-arabinopyranose + L-arabinose (F-11 best substrate; product: end-product) [Bacillus subtilis, Bacillus subtilis F-11]; 1,5-alpha-L-arabinan + H2O -> alpha-L-arabinopyranosyl-(1-5)-O-alpha-L-arabinopyranose + L-arabinose (F-11 best substrate; product: F-11: releases arabinose, arabinobiose, arabinotriose and higher oligosaccharides during hydrolysis, end-product are arabinose and arabinobiose) [Bacillus subtilis, Bacillus subtilis F-11]; 1,5-alpha-L-arabinan + H2O -> L-arabinose + alpha-L-arabinopyranosyl-(1-5)-O-alpha-L-arabinopyranose + alpha-L-Ara-(1-5)-O-alpha-L-Ara-(1-5)-O-alpha-L-Ara + alpha-L-Ara-(1-5)-O-alpha-L-Ara-(1-5)-O-alpha-L-Ara-(1-5)-O-alpha-L-Ara + alpha-L-Ara-(1-5)-O-alpha-L-Ara-(1-5)-O-alpha-L-Ara-(1-5)-O-alpha-L-Ara-(1-5)-O-alpha-L-Ara (F-11 best substrate) [Bacillus subtilis, Bacillus subtilis F-11]; L-arabinan + H2O -> L-arabino-oligosaccharides (beet arabinan) [Bacillus subtilis, Bacillus subtilis F-11]; L-arabinan + H2O -> L-arabino-oligosaccharides (random hydrolysis of L-arabinan) [Bacillus subtilis]; F-11: inactive on phenyl alpha-L-arabinofuranoside, p-nitrophenyl alpha-D-galactopyranoside, p-nitrophenyl beta-D-galactopyranoside, arabinoxylan, arabinogalactan and gum arabic [Bacillus subtilis, Bacillus subtilis F-11]
Inhibitors (-): Hg2+ (F-11) [Bacillus subtilis]
Specific activity: 48.8 µmol/min/mg (F-11) [Bacillus subtilis]
Source tissue: culture medium (F-11) [Bacillus subtilis]
pH optimum: 6 (F-11) [Bacillus subtilis]
pH range: 4-9 (F-11) [Bacillus subtilis]
pH stability: 7-10 (F-11, stable between) [Bacillus subtilis]; 9 (F-11, most stable at) [Bacillus subtilis]
Purification: F-11 [Bacillus subtilis]

Yoshihara, O.; Kaji, A. An endo-1,5-alpha-L-arabinase, which can disintegrate potato tissue (1983), Agric. Biol. Chem., 47, 1935-1940.
Organisms: Bacillus subtilis
Protein: IFO 3022
Natural substrates and products: plays a role in degradation of plant tissues, macerating enzyme
Substrates and products: 1,5-alpha-L-arabinan + H2O -> L-arabinose + alpha-L-arabinopyranosyl-(1-5)-O-alpha-L-arabinopyranose + alpha-L-Ara-(1-5)-O-alpha-L-Ara-(1-5)-O-alpha-L-Ara + alpha-L-Ara-(1-5)-O-alpha-L-Ara-(1-5)-O-alpha-L-Ara-(1-5)-O-alpha-L-Ara + alpha-L-Ara-(1-5)-O-alpha-L-Ara-(1-5)-O-alpha-L-Ara-(1-5)-O-alpha-L-Ara-(1-5)-O-alpha-L-Ara (IFO 3022, best substrate; product: IFO 3022); L-arabinan + H2O -> L-arabino-oligosaccharides (beet arabinan); IFO 3022: potato disc macerating activity, able to loosen potato tissue; IFO 3022: inactive on p-nitrophenyl alpha-L-arabinofuranoside, p-nitrophenyl alpha-D-galactopyranoside, p-nitrophenyl beta-D-galactopyranoside, arabinogalactan, carboxymethyl cellulose, filter paper, pectin and polygalacturonic acid
Inhibitors (-): Fe2+ (IFO 3022); Fe3+ (IFO 3022); Hg2+ (IFO 3022, completely); IFO 3022: no inhibition by L-arabonic-gamma-lactone, D- and L-galactonic-gamma-lactones
Specific activity: 7.78 µmol/min/mg (IFO 3022)
Source tissue: culture medium (IFO 3022)
Molecular weight: 33000 Da (IFO 3022, SDS-PAGE)
pH optimum: 6 (IFO 3022)
pH range: 3-9 (IFO 3022)
Purification: IFO 3022

Weinstein, L.; Albersheim, P. Structure of plant cell walls. IX. Purification and partial characterization of a wall-degrading endo-arabanase and an arabinosidase from Bacillus subtilis (1979), Plant Physiol., 63, 425-432.
Organisms: Bacillus subtilis, Bacillus subtilis F-11
Protein: F-11 [Bacillus subtilis, Bacillus subtilis F-11]
Substrates and products: cell wall polysaccharide + H2O -> L-arabinan (F-11, primary cell wall polysaccharides) [Bacillus subtilis, Bacillus subtilis F-11]; cell wall polysaccharide + H2O -> L-arabinan (F-11, sycamore) [Bacillus subtilis, Bacillus subtilis F-11]; L-arabinan + H2O -> L-arabino-oligosaccharides (branched and partially debranched arabinan) [Bacillus subtilis, Bacillus subtilis F-11]; L-arabinan + H2O -> L-arabino-oligosaccharides (beet arabinan) [Bacillus subtilis, Bacillus subtilis F-11]; F-11, substrate specificity [Bacillus subtilis, Bacillus subtilis F-11]
Metals and ions: F-11, no divalent cation requirement [Bacillus subtilis]
Specific activity: 429 µmol/min/mg (F-11) [Bacillus subtilis]
Localisation: extracellular (F-11) [Bacillus subtilis]
Source tissue: culture medium (F-11) [Bacillus subtilis]
Subunits: monomer (F-11, 1 * 32000, SDS-PAGE) [Bacillus subtilis]
Molecular weight: 32000 Da (F-11, SDS-PAGE) [Bacillus subtilis]; 36000 Da (F-11, gel filtration) [Bacillus subtilis]
pH optimum: 6 (F-11) [Bacillus subtilis]
pH range: 4-9 (F-11) [Bacillus subtilis]
Purification: F-11 [Bacillus subtilis]
Application: analysis (useful in structural analysis of primary cell wall polysaccharides) [Bacillus subtilis]

Pitson, S.M.; Voragen, A.G.J.; Vincken, J.P.; Beldman, G. Action patterns and mapping of the substrate-binding regions of endo-(1->5)-alpha-L-arabinanases from Aspergillus niger and Aspergillus aculeatus (1997), Carbohydr. Res., 303, 207-218.
Organisms: Aspergillus aculeatus, Aspergillus niger
Substrates and products: 1,5-alpha-L-arabinan + H2O -> alpha-L-arabinopyranosyl-(1-5)-O-alpha-L-arabinopyranose + alpha-L-Ara-(1-5)-O-alpha-L-Ara-(1-5)-O-alpha-L-Ara (product: major final end-products, upon exhaustive degradation of substrate some monomers, L-arabinose, are produced) [Aspergillus niger, Aspergillus aculeatus]; 1,5-alpha-L-arabinan + H2O -> alpha-L-arabinopyranosyl-(1-5)-O-alpha-L-arabinopyranose + alpha-L-Ara-(1-5)-O-alpha-L-Ara-(1-5)-O-alpha-L-Ara (product: action patterns of initial hydrolysis products) [Aspergillus niger, Aspergillus aculeatus]; alpha-L-Ara-(1-5)-O-alpha-L-Ara-(1-5)-O-alpha-L-Ara-(1-5)-O-alpha-L-Ara-(1-5)-O-alpha-L-Ara-(1-5)-O-alpha-L-Ara-(1-5)-O-alpha-L-Ara-(1-5)-O-alpha-L-Ara + H2O -> alpha-L-arabinofuranose + alpha-L-arabinofuranosyl-(1-5)-O-alpha-L-arabinofuranose [Aspergillus niger]; alpha-L-Ara-(1-5)-O-alpha-L-Ara-(1-5)-O-alpha-L-Ara-(1-5)-O-alpha-L-Ara-(1-5)-O-alpha-L-Ara-(1-5)-O-alpha-L-Ara-(1-5)-O-alpha-L-Ara-(1-5)-O-alpha-L-Ara + H2O -> alpha-L-Ara-(1-5)-O-alpha-L-Ara-(1-5)-O-alpha-L-Ara-(1-5)-O-alpha-L-Ara-(1-5)-O-alpha-L-Ara-(1-5)-O-alpha-L-Ara-(1-5)-O-alpha-L-Ara + alpha-L-arabinofuranose [Aspergillus aculeatus]; alpha-L-arabinopyranosyl-(1-5)-O-alpha-L-arabinopyranose + H2O -> L-arabinose (at very low rate, with high enzyme concentration) [Aspergillus niger, Aspergillus aculeatus]; L-arabinan + H2O -> L-arabino-oligosaccharides (random hydrolysis of L-arabinan) [Aspergillus niger, Aspergillus aculeatus]; L-arabino-oligosaccharide + H2O -> L-arabino-oligosaccharide [Aspergillus niger, Aspergillus aculeatus]; substrate specificity, overview [Aspergillus niger, Aspergillus aculeatus]; substrate binding site, action pattern, subsite mapping [Aspergillus niger, Aspergillus aculeatus]; no bi-substrate reactions such as condensation or transglycosylation [Aspergillus niger, Aspergillus aculeatus]; product specificity, overview [Aspergillus niger, Aspergillus aculeatus]; inactive on arabinobiitol [Aspergillus niger, Aspergillus aculeatus]
KM: kinetic data and mechanism [Aspergillus niger, Aspergillus aculeatus]; 0.388 mM for alpha-L-Ara-(1-5)-O-alpha-L-Ara-(1-5)-O-alpha-L-Ara-(1-5)-O-alpha-L-Ara-(1-5)-O-alpha-L-Ara-(1-5)-O-alpha-L-Ara-(1-5)-O-alpha-L-Ara-(1-5)-O-alpha-L-Ara [Aspergillus niger]; 0.592 mM for alpha-L-Ara-(1-5)-O-alpha-L-Ara-(1-5)-O-alpha-L-Ara-(1-5)-O-alpha-L-Ara-(1-5)-O-alpha-L-Ara-(1-5)-O-alpha-L-Ara-(1-5)-O-alpha-L-Ara-(1-5)-O-alpha-L-Ara [Aspergillus aculeatus]
Application: nutrition (commercial applications in fruit and vegetable processing, particularly in apple juice manufacture where their use prevents haze formation in pectinase-treated apple pulp by depolymerizing debranched arabinan, linear alpha-1,5-arabinan, formed by the action of alpha-L-arabinofuranosidases during this process) [Aspergillus niger, Aspergillus aculeatus]
Names used: ABN [Aspergillus niger, Aspergillus aculeatus]

Beldman, G.; Searle-van Leeuwen, M.J.F.; De Ruiter, G.A.; Siliha, H.A.; Voragen, A.G.J. Degradation of arabinans by arabinanases from Aspergillus aculeatus and Aspergillus niger (1993), Carbohydr. Polym., 20, 159-168.
Organisms: Aspergillus aculeatus, Aspergillus niger
Substrates and products: 1,5-alpha-L-arabinan + H2O -> alpha-L-arabinopyranosyl-(1-5)-O-alpha-L-arabinopyranose + alpha-L-Ara-(1-5)-O-alpha-L-Ara-(1-5)-O-alpha-L-Ara (best substrate, endo mechanism; product: action patterns of initial hydrolysis products) [Aspergillus niger, Aspergillus aculeatus]; 1,5-alpha-L-arabinan + H2O -> alpha-L-arabinopyranosyl-(1-5)-O-alpha-L-arabinopyranose + alpha-L-Ara-(1-5)-O-alpha-L-Ara-(1-5)-O-alpha-L-Ara (best substrate, endo mechanism; product: product formation, overview) [Aspergillus niger, Aspergillus aculeatus]; alpha-L-Ara-(1-5)-O-alpha-L-Ara-(1-5)-O-alpha-L-Ara + H2O -> alpha-L-arabinofuranose + alpha-L-arabinofuranosyl-(1-5)-O-alpha-L-arabinofuranose (very poor substrate) [Aspergillus niger]; arabinogalactan + H2O -> ? (onion arabinogalactan: not a substrate) [Aspergillus aculeatus]; arabinogalactan + H2O -> ? (potato arabinogalactan) [Aspergillus niger, Aspergillus aculeatus]; CM-cellulose + H2O -> ? (poor substrate) [Aspergillus aculeatus]; L-arabinan + H2O -> L-arabino-oligosaccharides (apple juice ultrafiltration retentate arabinan, branched sugar-beet arabinan, linear apple arabinan; product: end-product: low molecular weight oligomeric products) [Aspergillus niger, Aspergillus aculeatus]; L-arabinan + H2O -> L-arabino-oligosaccharides (linear and branched arabinan; product: end-product: low molecular weight oligomeric products) [Aspergillus niger, Aspergillus aculeatus]; L-arabino-oligosaccharide + H2O -> L-arabino-oligosaccharide (product: product formation) [Aspergillus niger, Aspergillus aculeatus]; L-arabino-oligosaccharide + H2O -> L-arabino-oligosaccharide (product: small oligomeric products) [Aspergillus niger, Aspergillus aculeatus]; substrate specificity, overview [Aspergillus niger, Aspergillus aculeatus]; inactive on p-nitrophenylarabinofuranoside, onion arabinogalactan, stractan, wheat arabinoxylan, oat spelts arabinoxylan, avicel, polygalacturonic acid [Aspergillus aculeatus]; product specificity, overview [Aspergillus niger, Aspergillus aculeatus]
Inhibitors (-): branched arabinofuranosides [Aspergillus aculeatus, Aspergillus niger]
Molecular weight: 45000 Da (SDS-PAGE) [Aspergillus niger, Aspergillus aculeatus]
pH optimum: 4.5-5.5 [Aspergillus niger]; 5.5 [Aspergillus aculeatus]
pH stability: 5.5-6.3 (stable between) [Aspergillus aculeatus]
Application: nutrition (commercial applications in fruit and vegetable processing, particularly in apple juice manufacture where their use prevents haze formation in pectinase-treated apple pulp by depolymerizing debranched arabinan, linear alpha-1,5-arabinan, formed by the action of alpha-L-arabinofuranosidases during this process) [Aspergillus niger, Aspergillus aculeatus]

Ruijter, G.J.G.; Vanhanen, S.A.; Gielkens, M.M.C.; van de Vondervoort, P.J.I.; Visser, J. Isolation of Aspergillus niger creA mutants and effects of the mutations on expression of arabinases and L-arabinose catabolic enzymes (1997), Microbiology, 143, 2991-2998.
Organisms: Aspergillus niger
Protein: creA mutant, mutant relieved of carbon repression
Reaction and mechanism: alpha-L-Ara-(1-5)-O-alpha-L-Ara-(1-5)-O-alpha-L-Ara-(1-5)-O-alpha-L-Ara-(1-5)-O-alpha-L-Ara + H2O = alpha-L-Ara-(1-5)-O-alpha-L-Ara-(1-5)-O-alpha-L-Ara + alpha-L-arabinofuranosyl-(1-5)-O-alpha-L-arabinofuranose (regulation, induction and carbon catabolite repression of endo-1,5-alpha-arabinanase)
Substrates and products: L-arabinan + H2O -> L-arabino-oligosaccharides
Activators (+): L-arabinose (induction of endo-arabinase, addition of D-glucose prevents this induction); L-arabitol (induction of endo-arabinase, addition of D-glucose prevents this induction)
Names used: ABNA

Dunkel, M.P.H.; Amado, R. Analysis of endo-(1->5)-alpha-L-arabinanase degradation patterns of linear (1->5)-alpha-L-arabino-oligosaccharides by high-performance anion-exchange chromatography with pulsed amperometric detection (1995), Carbohydr. Res., 268, 151-158.
Organisms: Aspergillus niger
Substrates and products: alpha-L-Ara-(1-5)-O-alpha-L-Ara-(1-5)-O-alpha-L-Ara + H2O -> alpha-L-arabinofuranose + alpha-L-arabinofuranosyl-(1-5)-O-alpha-L-arabinofuranose (mild hydrolysis: no significant degradation, exhaustive enzymatic hydrolysis: extremely low degradation); alpha-L-Ara-(1-5)-O-alpha-L-Ara-(1-5)-O-alpha-L-Ara + H2O -> alpha-L-arabinofuranose + alpha-L-arabinofuranosyl-(1-5)-O-alpha-L-arabinofuranose (DP3); alpha-L-Ara-(1-5)-O-alpha-L-Ara-(1-5)-O-alpha-L-Ara-(1-5)-O-alpha-L-Ara + H2O -> alpha-L-arabinofuranose + alpha-L-arabinofuranosyl-(1-5)-O-alpha-L-arabinofuranose (DP4; product: composition of end-products depends largely on substrate and enzyme concentrations, and on incubation times); alpha-L-Ara-(1-5)-O-alpha-L-Ara-(1-5)-O-alpha-L-Ara-(1-5)-O-alpha-L-Ara + H2O -> alpha-L-arabinofuranose + alpha-L-arabinofuranosyl-(1-5)-O-alpha-L-arabinofuranose (DP4; product: product formation); alpha-L-Ara-(1-5)-O-alpha-L-Ara-(1-5)-O-alpha-L-Ara-(1-5)-O-alpha-L-Ara + H2O -> alpha-L-arabinofuranose + alpha-L-arabinofuranosyl-(1-5)-O-alpha-L-arabinofuranose (DP4; product: intermediate enzymatic hydrolysis: L-arabinobiose and much less L-arabinose + L-arabinotriose); alpha-L-Ara-(1-5)-O-alpha-L-Ara-(1-5)-O-alpha-L-Ara-(1-5)-O-alpha-L-Ara + H2O -> alpha-L-arabinofuranose + alpha-L-arabinofuranosyl-(1-5)-O-alpha-L-arabinofuranose (DP4; product: end-products after exhaustive enzymatic degradation); alpha-L-Ara-(1-5)-O-alpha-L-Ara-(1-5)-O-alpha-L-Ara-(1-5)-O-alpha-L-Ara-(1-5)-O-alpha-L-Ara + H2O -> alpha-L-arabinofuranose + alpha-L-arabinofuranosyl-(1-5)-O-alpha-L-arabinofuranose (DP5; product: composition of end-products depends largely on substrate and enzyme concentrations, and on incubation times); alpha-L-Ara-(1-5)-O-alpha-L-Ara-(1-5)-O-alpha-L-Ara-(1-5)-O-alpha-L-Ara-(1-5)-O-alpha-L-Ara + H2O -> alpha-L-arabinofuranose + alpha-L-arabinofuranosyl-(1-5)-O-alpha-L-arabinofuranose (DP5; product: product formation); alpha-L-Ara-(1-5)-O-alpha-L-Ara-(1-5)-O-alpha-L-Ara-(1-5)-O-alpha-L-Ara-(1-5)-O-alpha-L-Ara + H2O -> alpha-L-arabinofuranose + alpha-L-arabinofuranosyl-(1-5)-O-alpha-L-arabinofuranose (DP5; product: end-products after exhaustive enzymatic degradation); alpha-L-Ara-(1-5)-O-alpha-L-Ara-(1-5)-O-alpha-L-Ara-(1-5)-O-alpha-L-Ara-(1-5)-O-alpha-L-Ara + H2O -> alpha-L-arabinofuranose + alpha-L-arabinofuranosyl-(1-5)-O-alpha-L-arabinofuranose (DP5; product: intermediate enzymatic hydrolysis: L-arabinobiose + L-arabinotriose); alpha-L-Ara-(1-5)-O-alpha-L-Ara-(1-5)-O-alpha-L-Ara-(1-5)-O-alpha-L-Ara-(1-5)-O-alpha-L-Ara-(1-5)-O-alpha-L-Ara + H2O -> alpha-L-arabinofuranose + alpha-L-arabinofuranosyl-(1-5)-O-alpha-L-arabinofuranose (DP6; product: composition of end-products depends largely on substrate and enzyme concentrations, and on incubation times); alpha-L-Ara-(1-5)-O-alpha-L-Ara-(1-5)-O-alpha-L-Ara-(1-5)-O-alpha-L-Ara-(1-5)-O-alpha-L-Ara-(1-5)-O-alpha-L-Ara + H2O -> alpha-L-arabinofuranose + alpha-L-arabinofuranosyl-(1-5)-O-alpha-L-arabinofuranose (DP6; product: product formation); alpha-L-Ara-(1-5)-O-alpha-L-Ara-(1-5)-O-alpha-L-Ara-(1-5)-O-alpha-L-Ara-(1-5)-O-alpha-L-Ara-(1-5)-O-alpha-L-Ara + H2O -> alpha-L-arabinofuranose + alpha-L-arabinofuranosyl-(1-5)-O-alpha-L-arabinofuranose (DP6; product: end-products after exhaustive enzymatic degradation); alpha-L-Ara-(1-5)-O-alpha-L-Ara-(1-5)-O-alpha-L-Ara-(1-5)-O-alpha-L-Ara-(1-5)-O-alpha-L-Ara-(1-5)-O-alpha-L-Ara + H2O -> alpha-L-arabinofuranose + alpha-L-arabinofuranosyl-(1-5)-O-alpha-L-arabinofuranose (DP6; product: intermediate enzymatic hydrolysis: L-arabinobiose + L-arabinotetraose and L-arabinotriose); alpha-L-Ara-(1-5)-O-alpha-L-Ara-(1-5)-O-alpha-L-Ara-(1-5)-O-alpha-L-Ara-(1-5)-O-alpha-L-Ara-(1-5)-O-alpha-L-Ara-(1-5)-O-alpha-L-Ara + H2O -> alpha-L-arabinofuranose + alpha-L-arabinofuranosyl-(1-5)-O-alpha-L-arabinofuranose (DP7; product: composition of end-products depends largely on substrate and enzyme concentrations, and on incubation times); alpha-L-Ara-(1-5)-O-alpha-L-Ara-(1-5)-O-alpha-L-Ara-(1-5)-O-alpha-L-Ara-(1-5)-O-alpha-L-Ara-(1-5)-O-alpha-L-Ara-(1-5)-O-alpha-L-Ara + H2O -> alpha-L-arabinofuranose + alpha-L-arabinofuranosyl-(1-5)-O-alpha-L-arabinofuranose (DP7; product: product formation)
Substrates and products: alpha-L-Ara-(1-5)-O-alpha-L-Ara-(1-5)-O-alpha-L-Ara-(1-5)-O-alpha-L-Ara-(1-5)-O-alpha-L-Ara-(1-5)-O-alpha-L-Ara-(1-5)-O-alpha-L-Ara + H2O -> alpha-L-arabinofuranose + alpha-L-arabinofuranosyl-(1-5)-O-alpha-L-arabinofuranose (DP7; product: end-products after exhaustive enzymatic degradation); alpha-L-Ara-(1-5)-O-alpha-L-Ara-(1-5)-O-alpha-L-Ara-(1-5)-O-alpha-L-Ara-(1-5)-O-alpha-L-Ara-(1-5)-O-alpha-L-Ara-(1-5)-O-alpha-L-Ara + H2O -> alpha-L-arabinofuranose + alpha-L-arabinofuranosyl-(1-5)-O-alpha-L-arabinofuranose (DP7; product: intermediate enzymatic hydrolysis: L-arabinotriose + L-arabinotetraose); alpha-L-Ara-(1-5)-O-alpha-L-Ara-(1-5)-O-alpha-L-Ara-(1-5)-O-alpha-L-Ara-(1-5)-O-alpha-L-Ara-(1-5)-O-alpha-L-Ara-(1-5)-O-alpha-L-Ara-(1-5)-O-alpha-L-Ara + H2O -> alpha-L-arabinofuranose + alpha-L-arabinofuranosyl-(1-5)-O-alpha-L-arabinofuranose (DP8; product: composition of end-products depends largely on substrate and enzyme concentrations, and on incubation times); alpha-L-Ara-(1-5)-O-alpha-L-Ara-(1-5)-O-alpha-L-Ara-(1-5)-O-alpha-L-Ara-(1-5)-O-alpha-L-Ara-(1-5)-O-alpha-L-Ara-(1-5)-O-alpha-L-Ara-(1-5)-O-alpha-L-Ara + H2O -> alpha-L-arabinofuranose + alpha-L-arabinofuranosyl-(1-5)-O-alpha-L-arabinofuranose (DP8; product: product formation); alpha-L-Ara-(1-5)-O-alpha-L-Ara-(1-5)-O-alpha-L-Ara-(1-5)-O-alpha-L-Ara-(1-5)-O-alpha-L-Ara-(1-5)-O-alpha-L-Ara-(1-5)-O-alpha-L-Ara-(1-5)-O-alpha-L-Ara + H2O -> alpha-L-arabinofuranose + alpha-L-arabinofuranosyl-(1-5)-O-alpha-L-arabinofuranose (DP8; product: end-products after exhaustive enzymatic degradation); alpha-L-Ara-(1-5)-O-alpha-L-Ara-(1-5)-O-alpha-L-Ara-(1-5)-O-alpha-L-Ara-(1-5)-O-alpha-L-Ara-(1-5)-O-alpha-L-Ara-(1-5)-O-alpha-L-Ara-(1-5)-O-alpha-L-Ara + H2O -> alpha-L-arabinofuranose + alpha-L-arabinofuranosyl-(1-5)-O-alpha-L-arabinofuranose (DP8; product: intermediate enzymatic hydrolysis: L-arabinotriose + L-arabinopentaose and L-arabinobiose + L-arabinohexaose and L-arabinotetraose); alpha-L-arabinopyranosyl-(1-5)-O-alpha-L-arabinopyranose + H2O -> L-arabinose (no or extremely low degradation); alpha-L-arabinopyranosyl-(1-5)-O-alpha-L-arabinopyranose + H2O -> L-arabinose (DP2); L-arabino-oligosaccharide + H2O -> L-arabino-oligosaccharide (degree of polymerization 2-8, DP2-8; product: composition of end-products depends largely on substrate and enzyme concentrations, and on incubation times); L-arabino-oligosaccharide + H2O -> L-arabino-oligosaccharide (degree of polymerization 2-8, DP2-8; product: L-arabinose + L-arabinobiose: end-products after exhaustive enzymatic degradation); L-arabino-oligosaccharide + H2O -> L-arabino-oligosaccharide (degree of polymerization 2-8, DP2-8; product: product formation); L-arabino-oligosaccharide + H2O -> L-arabino-oligosaccharide (linear 1,5-alpha-L-arabino-oligosaccharide; product: composition of end-products depends largely on substrate and enzyme concentrations, and on incubation times); L-arabino-oligosaccharide + H2O -> L-arabino-oligosaccharide (linear 1,5-alpha-L-arabino-oligosaccharide; product: L-arabinose + L-arabinobiose: end-products after exhaustive enzymatic degradation); L-arabino-oligosaccharide + H2O -> L-arabino-oligosaccharide (linear 1,5-alpha-L-arabino-oligosaccharide; product: product formation); substrate specificity, overview; product specificity, overview; composition of end-products depends largely on substrate and enzyme concentrations, and on incubation times
Application: analysis
Names used: endo-ABA

Dunkel, M.P.H.; Amado, R. Purification and physico-chemical properties of an endo-1,5-alpha-L-arabinanase (EC 3.2.1.99) isolated from an Aspergillus niger pectinase preparation (1994), Carbohydr. Polym., 24, 247-263.
Organisms: Aspergillus niger
Substrates and products: 1,5-alpha-L-arabinan + H2O -> alpha-L-arabinopyranosyl-(1-5)-O-alpha-L-arabinopyranose + alpha-L-Ara-(1-5)-O-alpha-L-Ara-(1-5)-O-alpha-L-Ara (best substrate, endo mechanism); 1,5-alpha-L-arabinan + H2O -> alpha-L-arabinopyranosyl-(1-5)-O-alpha-L-arabinopyranose + alpha-L-Ara-(1-5)-O-alpha-L-Ara-(1-5)-O-alpha-L-Ara (best substrate: linear 1,5-alpha-L-haze arabinan); galactan + H2O -> ? (very poor substrate); L-arabinan + H2O -> L-arabino-oligosaccharides (debranched and branched sugar beet arabinan); substrate specificity, overview
Inhibitors (-): Hg2+ (completely); HgCl2 (completely); iodoacetamide (very slight inhibition); MgSO4 (very slight inhibition); no inhibition by CaCl2, EDTA, L-arabono-gamma-lactone, L-arabinose, D-arabitol; Zn2+; ZnSO4
KM: kinetic data
Specific activity: 14 µmol/min/mg (substrate: branched sugar beet arabinan); 81.1 µmol/min/mg (substrate: debranched sugar beet arabinan); 90.2 µmol/min/mg (best substrate: linear 1,5-alpha-L-arabinan)
Post-translational modification: glycoprotein
Molecular weight: 33900 Da (MALDI-TOF-MS); 41000 Da (gel filtration); 42500 Da (SDS-PAGE)
pH optimum: 4.5-5; 4.8 (maximum)
Temperature optimum: 55 °C
pH stability: 3.5-8 (85% activity retained between, 67 h at 25°C)
Thermal stability: 40 °C (long incubation times, 26.5 h, at 40°C: 90% activity retained); 45 °C (up to 45°C: more than 95% activity retained for 3 h)
Application: analysis; nutrition
Names used: endo-ABA

Lerouge, P.; O'Neill, M.A.; Darvill, A.G.; Albersheim, P. The purification of commercially available endo-alpha-L-arabinanases and alpha-L-arabinosidase for use in the structural analysis of pectic polysaccharides (1993), Carbohydr. Res., 243, 373-378.
Organisms: Aspergillus niger
Substrates and products: 1,5-alpha-L-arabinan + H2O -> alpha-L-arabinopyranosyl-(1-5)-O-alpha-L-arabinopyranose + alpha-L-Ara-(1-5)-O-alpha-L-Ara-(1-5)-O-alpha-L-Ara (product: product formation, overview: oligoarabinosides with degree of polymerization between 2 and 5 are the major products, but only trace amounts of free arabinose)
Purification: by fast protein liquid chromatography, FPLC
Application: analysis (structural analysis of plant cell pectic polysaccharides and arabinans)

Kroon, P.A.; Williamson, G. Release of ferulic acid from sugar-beet pulp by using arabinanase, arabinofuranosidase and an esterase from Aspergillus niger (1996), Biotechnol. Appl. Biochem., 23, 263-267.
Organisms: Aspergillus niger
Substrates and products: 1,5-alpha-L-arabinan + H2O -> alpha-L-arabinopyranosyl-(1-5)-O-alpha-L-arabinopyranose + alpha-L-Ara-(1-5)-O-alpha-L-Ara-(1-5)-O-alpha-L-Ara; feruloylated oligosaccharide + H2O -> ferulic acid + ? (from sugar beet pulp, SBP; product: efficient releasing free ferulic acid from sugar beet pulp requires strong synergy involving three enzymes: endo-arabinanase, alpha-L-arabinofuranosidase and cinnamoyl esterase); feruloylated oligosaccharide + H2O -> ferulic acid + ? (from sugar beet pulp, SBP; product: free and esterified ferulic acid); feruloylated oligosaccharide + H2O -> ferulic acid + ? (endo-arabinanase alone: very poor substrate, endo-arabinanase and alpha-L-arabinofuranosidase together: good substrate, best: combination endo-arabinanase, alpha-L-arabinofuranosidase and cinnamoyl esterase; product: efficient releasing free ferulic acid from sugar beet pulp requires strong synergy involving three enzymes: endo-arabinanase, alpha-L-arabinofuranosidase and cinnamoyl esterase); feruloylated oligosaccharide + H2O -> ferulic acid + ? (endo-arabinanase alone: very poor substrate, endo-arabinanase and alpha-L-arabinofuranosidase together: good substrate, best: combination endo-arabinanase, alpha-L-arabinofuranosidase and cinnamoyl esterase; product: free and esterified ferulic acid); L-arabinan + H2O -> L-arabino-oligosaccharides (sugar beet pulp); L-arabinan + H2O -> L-arabino-oligosaccharides (debranched arabinan)